Pathway figure: Illustration of the effects of mitochondrial ROS induced by NADH on the INa
Paper: Metabolic Stress, Reactive Oxygen Species, and Arrhythmia. Euy-Myoung Jeong, et al. J Mol Cell Cardiol. ;52(2):454-463. PMC3264827, F3
Text mining of the figure suggests these Homo sapiens genes: PRKAR2B, PRKCH, PRKCG, PRKD3, PRKCA, PRKAR1B, PRKAR2A, PRKAR1A, PRKACB, PRKACG, PRKACA, PRKCD, PRKCZ, PRKCQ, CCL26, INA, PRKCI, PRKCE, GPD1L, PRKCB

Caption: The illustration of the effects of mitochondrial ROS induced by NADH on the INa. A proposed signaling pathway by which mutant GPD1-L and NADH downregulate Nav1.5 by causing PKC activation and ROS overproduction from the mitochondrial ETC. ROS are released from the mitochondria by the IMAC, which is modulated by the mitochondrial benzodiazepine receptor. NAD+ inhibits mitochondrial ROS overproduction through PKA activation followed by the upregulation of Nav1.5. (Modified from reference [])
